4-hydroxy-17beta-estradiol + UDP-alpha-D-glucuronate = 4-hydroxy-17beta-estradiol 3-O-(beta-D-glucuronate) + UDP + H(+)
Rhea reaction RHEA:53036

Left side:
- 4-hydroxy-17beta-estradiol [4-hydroxy-17β-estradiol]: CHEBI:62845; formula C18H24O3, charge 0; SMILES C[C@]12CC[C@@H]3c4ccc(O)c(O)c4CC[C@H]3[C@@H]1CC[C@@H]2O
- UDP-alpha-D-glucuronate [UDP-α-D-glucuronate(3−)]: CHEBI:58052; formula C15H19N2O18P2, charge -3; SMILES O=C([O-])[C@H]1O[C@H](OP(=O)([O-])OP(=O)([O-])OC[C@H]2O[C@@H](n3ccc(=O)[nH]c3=O)[C@H](O)[C@@H]2O)[C@H](O)[C@@H](O)[C@@H]1O
Right side:
- 4-hydroxy-17beta-estradiol 3-O-(beta-D-glucuronate) [4-hydroxy-17β-estradiol 3-O-(β-D-glucuronide)(1−)]: CHEBI:136936; formula C24H31O9, charge -1; SMILES C[C@]12CC[C@@H]3c4ccc(O[C@@H]5O[C@H](C(=O)[O-])[C@@H](O)[C@H](O)[C@H]5O)c(O)c4CC[C@H]3[C@@H]1CC[C@@H]2O
- UDP [UDP(3−)]: CHEBI:58223; formula C9H11N2O12P2, charge -3; SMILES O=c1ccn([C@@H]2O[C@H](COP(=O)([O-])OP(=O)([O-])[O-])[C@@H](O)[C@H]2O)c(=O)[nH]1
- H(+) [hydron]: CHEBI:15378; formula H, charge 1; SMILES [H+]
Reaction SMILES (left to right): [H][C@@]12CCC3=C(\C=C\C(O)=C/3O)[C@@]1([H])CC[C@]1(C)[C@@H](O)CC[C@@]21[H].O=C1C=CN([C@@H]2O[C@H](COP(=O)([O-])OP(=O)([O-])O[C@H]3O[C@H](C(=O)[O-])[C@@H](O)[C@H](O)[C@H]3O)[C@@H](O)[C@H]2O)C(=O)N1>>[H][C@@]12CCC3=C(O)C(O[C@@H]4O[C@H](C(=O)[O-])[C@@H](O)[C@H](O)[C@H]4O)=CC=C3[C@@]1([H])CC[C@]1(C)[C@@H](O)CC[C@@]21[H].O=C1C=CN([C@@H]2O[C@H](COP(=O)([O-])OP(=O)([O-])[O-])[C@@H](O)[C@H]2O)C(=O)N1.[H+]
Status: approved, chemically balanced.
Gene Ontology function: GO:0015020 glucuronosyltransferase activity
Specific form of: alcohol glucuronate acceptor + UDP-alpha-D-glucuronate = a beta-D-glucuronoside + UDP + H(+) (RHEA:63692)

Enzymes curated in Swiss-Prot (2 proteins, 2 organisms):
- Homo sapiens (Human): UGT1A8, UDP-glucuronosyltransferase 1A8 (Q9HAW9; physiological direction left-to-right; experimental; PMID:15472229)
- Rattus norvegicus (Rat): Ugt1a8, UDP-glucuronosyltransferase 1A8 (Q64634; physiological direction left-to-right; by similarity)

Literature: PMID:15472229
